A compound

Reactions:
Dimethylallyl diphosphate + L-Tryptophan <=> Diphosphate + this compound (R09638, EC 2.5.1.80)

Name of this compound: 7-(3-Methylbut-2-enyl)-L-tryptophan
KEGG compound C19767
Also called: 7-Prenyl-L-tryptophan
